UDP-N-acetyl-alpha-D-galactosamine(in) + UMP(out) = UDP-N-acetyl-alpha-D-galactosamine(out) + UMP(in)
Rhea reaction RHEA:72735

Participants:
- UDP-N-acetyl-alpha-D-galactosamine [UDP-N-acetyl-α-D-galactosamine(2−)] (inside): CHEBI:67138; formula C17H25N3O17P2, charge -2; SMILES CC(=O)N[C@H]1[C@@H](OP(=O)([O-])OP(=O)([O-])OC[C@H]2O[C@@H](n3ccc(=O)[nH]c3=O)[C@H](O)[C@@H]2O)O[C@H](CO)[C@H](O)[C@@H]1O
- UMP [uridine 5'-monophosphate(2−)] (outside): CHEBI:57865; formula C9H11N2O9P, charge -2; SMILES O=c1ccn([C@@H]2O[C@H](COP(=O)([O-])[O-])[C@@H](O)[C@H]2O)c(=O)[nH]1
- UDP-N-acetyl-alpha-D-galactosamine [UDP-N-acetyl-α-D-galactosamine(2−)] (outside): CHEBI:67138; formula C17H25N3O17P2, charge -2; SMILES CC(=O)N[C@H]1[C@@H](OP(=O)([O-])OP(=O)([O-])OC[C@H]2O[C@@H](n3ccc(=O)[nH]c3=O)[C@H](O)[C@@H]2O)O[C@H](CO)[C@H](O)[C@@H]1O
- UMP [uridine 5'-monophosphate(2−)] (inside): CHEBI:57865; formula C9H11N2O9P, charge -2; SMILES O=c1ccn([C@@H]2O[C@H](COP(=O)([O-])[O-])[C@@H](O)[C@H]2O)c(=O)[nH]1
Reaction SMILES (left to right): CC(=O)N[C@H]1[C@@H](OP(=O)([O-])OP(=O)([O-])OC[C@H]2O[C@@H](N3C=CC(=O)NC3=O)[C@H](O)[C@@H]2O)O[C@H](CO)[C@H](O)[C@@H]1O.O=C1C=CN([C@@H]2O[C@H](COP(=O)([O-])[O-])[C@@H](O)[C@H]2O)C(=O)N1>>CC(=O)N[C@H]1[C@@H](OP(=O)([O-])OP(=O)([O-])OC[C@H]2O[C@@H](N3C=CC(=O)NC3=O)[C@H](O)[C@@H]2O)O[C@H](CO)[C@H](O)[C@@H]1O.O=C1C=CN([C@@H]2O[C@H](COP(=O)([O-])[O-])[C@@H](O)[C@H]2O)C(=O)N1
Status: approved, transport across a membrane, chemically balanced.

Enzymes curated in Swiss-Prot (12 proteins, 7 organisms):
- Homo sapiens (Human): SLC35A2, UDP-galactose translocator (P78381; experimental; PMID:12682060); SLC35A5, UDP-sugar transporter protein SLC35A5 (Q9BS91; curator inference; PMID:2322548, PMID:30641943); SLC35D1, Nucleotide sugar transporter SLC35D1 (Q9NTN3; experimental; PMID:31423530)
- Bos taurus (Bovine): SLC35A5, UDP-sugar transporter protein SLC35A5 (A6QPI1; by similarity); SLC35A2, UDP-galactose translocator (Q58DA6; by similarity)
- Canis lupus familiaris (Dog) (Canis familiaris): SLC35A2, UDP-galactose translocator (Q8WMS0; by similarity)
- Danio rerio (Zebrafish) (Brachydanio rerio): slc35a5, UDP-sugar transporter protein SLC35A5 (Q90X48; by similarity)
- Mus musculus (Mouse): Slc35d1, Nucleotide sugar transporter SLC35D1 (A2AKQ0; by similarity); Slc35a5, UDP-sugar transporter protein SLC35A5 (Q921R7; by similarity); Slc35a2, UDP-galactose translocator (Q9R0M8; by similarity)
- Pongo abelii (Sumatran orangutan) (Pongo pygmaeus abelii): SLC35A5, UDP-sugar transporter protein SLC35A5 (Q5R4D7; by similarity)
- Xenopus laevis (African clawed frog): slc35a5, UDP-sugar transporter protein SLC35A5 (Q6DCG9; by similarity)

Literature: PMID:12682060, PMID:31423530, PMID:11322953
